Category: Vasogenic Cerebral Edema
Organism: Homo sapiens
Source: DisGeNet, disease

Members (7):
MMP9, MYL9, MYLK, NOS2, PLAU, S100B, TNF